L-leucine degradation in Bacillus subtilis (strain 168)

Class: Amino-acid degradation

Sub-pathway: 4-methyl-2-oxopentanoate from L-leucine (dehydrogenase route)
Step 1 of 1: Leucine dehydrogenase, gene yqiT (BSU24080), UniProt P54531, EC 1.4.1.9
  L-leucine + NAD(+) + H2O = 4-methyl-2-oxopentanoate + NH4(+) + NADH + H(+) [RHEA:12220]
